Pathway: nitric oxide reduction
Organism: Escherichia coli O7:K1 (strain IAI39 / ExPEC)

Class: Nitrogen metabolism

Member: Anaerobic nitric oxide reductase transcription regulator NorR, gene norR (ECIAI39_2895), UniProt B7NSI9
  Function: Required for the expression of anaerobic nitric oxide (NO) reductase, acts as a transcriptional activator for at least the norVW operon. Activation also requires sigma-54.
  Evidence for the pathway: by sequence model
Member: Nitric oxide reductase FlRd-NAD(+) reductase, gene norW (ECIAI39_2897), UniProt B7NSJ1, EC 1.18.1.-
  2 reduced [nitric oxide reductase rubredoxin domain] + NAD(+) + H(+) = 2 oxidized [nitric oxide reductase rubredoxin domain] + NADH [RHEA:42960]
  Cofactors: FAD
  Location: Cytoplasm
  Evidence for the pathway: by sequence model
